One subsystem of iMM904, a genome-scale metabolic model of Saccharomyces cerevisiae S288C: 21 reactions and 14 genes.

1. Acyl carrier protein synthase  mitochondrial, EC 3.6.1.-
   CoA + H2O => 2 H+ + Pantetheine 4'-phosphate + Adenosine 3',5'-bisphosphate  (mitochondria)
   Genes: PPT2

2. Panthetheine phosphate adenylyltransferase, EC 2.7.7.3
   ATP + H+ + Pantetheine 4'-phosphate => Dephospho-CoA + Diphosphate  (mitochondria)

3. Dephospho CoA kinase  mitochondrial, EC 2.7.1.24
   ATP + Dephospho-CoA => ADP + CoA + H+  (mitochondria)

4. Adenosylmethionine-8-amino-7-oxononanoate transaminase, EC 2.6.1.62
   8-Amino-7-oxononanoate + S-Adenosyl-L-methionine <=> S-Adenosyl-4-methylthio-2-oxobutanoate + 7,8-Diaminononanoate  (cytosol)
   Genes: BIO3

5. Dethiobiotin synthase, EC 6.3.3.3
   ATP + CO2 + 7,8-Diaminononanoate <=> ADP + Dethiobiotin + 3 H+ + Phosphate  (cytosol)
   Genes: BIO4

6. Biotin synthase, EC 2.8.1.6
   Dethiobiotin + Sulfur <=> Biotin + 2 H+  (cytosol)
   Genes: BIO2

7. Biotin acetyl CoA carboxylase ligase, EC 6.3.4.10, 6.2.1.11, 6.3.4.15, 6.3.4.11, 6.3.4.9
   ATP + Biotin + H+ => Biotinyl 5 AMP + Diphosphate  (cytosol)
   Genes: BPL1

8. CoA hydrolase  peroxisomal, EC 3.6.1.-
   CoA + H2O => 2 H+ + Pantetheine 4'-phosphate + Adenosine 3',5'-bisphosphate  (peroxisome/glyoxysome)
   Genes: PCD1

9. 2 dehydropantoate 2 reductase  mitochondrial, EC 1.1.1.169
   2-Dehydropantoate + H+ + NADPH => NADP+ + (R)-Pantoate  (mitochondria)
   Genes: ILV5

10. 3-methyl-2-oxobutanoate hydroxymethyltransferase, EC 2.1.2.11
   3-Methyl-2-oxobutanoate + H2O + 5,10-Methylenetetrahydrofolate => 2-Dehydropantoate + 5,6,7,8-Tetrahydrofolate  (cytosol)
   Genes: ECM31

11. 2-dehydropantoate 2-reductase, EC 1.1.1.169
   2-Dehydropantoate + H+ + NADPH => NADP+ + (R)-Pantoate  (cytosol)
   Genes: PAN5

12. Pantothenate synthase, EC 6.3.2.1
   Beta-Alanine + ATP + (R)-Pantoate => AMP + H+ + (R)-Pantothenate + Diphosphate  (cytosol)
   Genes: PAN6

13. Pantothenate kinase, EC 2.7.1.33
   ATP + (R)-Pantothenate => D-4'-Phosphopantothenate + ADP + H+  (cytosol)
   Genes: CAB1

14. Phosphopantothenate-cysteine ligase, EC 6.3.2.5
   D-4'-Phosphopantothenate + CTP + L-Cysteine => N-((R)-4-Phosphopantothenoyl)-L-cysteine + CMP + H+ + Diphosphate  (cytosol)

15. Phosphopantothenoylcysteine decarboxylase, EC 4.1.1.36
   N-((R)-4-Phosphopantothenoyl)-L-cysteine + H+ => CO2 + Pantetheine 4'-phosphate  (cytosol)

16. Pantetheine-phosphate adenylyltransferase, EC 2.7.7.3
   ATP + H+ + Pantetheine 4'-phosphate => Dephospho-CoA + Diphosphate  (cytosol)

17. Dephospho-CoA kinase, EC 2.7.1.24
   ATP + Dephospho-CoA => ADP + CoA + H+  (cytosol)

18. Poylamine oxidase, EC 1.5.3.16
   N1 Acetylspermine + H2O + O2 => N1-Acetylspermidine + 3 Aminopropanal + Hydrogen peroxide  (cytosol)
   Genes: FMS1

19. Polyamine oxidase
   N1-Acetylspermidine + H2O + O2 => 3 Aminopropanal + N Acetylputrescine + Hydrogen peroxide  (cytosol)
   Genes: FMS1

20. Aldehyde dehydrogenase  3 aminopropanal  NAD, EC 1.2.1.19, 1.2.1.3, 1.2.1.5
   3 Aminopropanal + H2O + NAD+ => Beta-Alanine + 2 H+ + NADH  (cytosol)
   Genes: ALD2 or ALD3

21. Poylamine oxidase, EC 1.5.3.16, 1.5.3.17
   H2O + O2 + Spermine => 3 Aminopropanal + Hydrogen peroxide + Spermidine  (cytosol)
   Genes: FMS1

Subsystem: Pantothenate and CoA Biosynthesis